Melatonin biosynthesis, animals, tryptophan => serotonin => melatonin
KEGG module M00037
Class: Pathway modules > Amino acid metabolism > Aromatic amino acid metabolism

[Reaction steps]
(1) L-Tryptophan => 5-Hydroxy-L-tryptophan. Tetrahydrobiopterin + L-Tryptophan + Oxygen <=> 5-Hydroxy-L-tryptophan + Dihydrobiopterin + H2O (R01814, EC 1.14.16.4); catalysed by tryptophan 5-monooxygenase (TPH1_2, K00502). Genes: human TPH2, TPH1.
(2) 5-Hydroxy-L-tryptophan => Serotonin. 5-Hydroxy-L-tryptophan <=> Serotonin + CO2 (R02701, EC 4.1.1.28); catalysed by aromatic-L-amino-acid/L-tryptophan decarboxylase (DDC, TDC, K01593). Genes: human DDC; Arabidopsis AAS.
(3) Serotonin => N-Acetylserotonin. Acetyl-CoA + Serotonin <=> CoA + N-Acetylserotonin (R02911, EC 2.3.1.87); catalysed by arylalkylamine N-acetyltransferase (AANAT, K00669). Genes: human AANAT.
(4) N-Acetylserotonin => Melatonin. S-Adenosyl-L-methionine + N-Acetylserotonin <=> S-Adenosyl-L-homocysteine + Melatonin (R03130, EC 2.1.1.4); catalysed by acetylserotonin O-methyltransferase (ASMT, K00543). Genes: human ASMT.

[Required orthologs, block by block]
(1) tryptophan 5-monooxygenase (TPH1_2, K00502)
(2) aromatic-L-amino-acid/L-tryptophan decarboxylase (DDC, TDC, K01593)
(3) arylalkylamine N-acetyltransferase (AANAT, K00669)
(4) acetylserotonin O-methyltransferase (ASMT, K00543)

[Logical definition]
K00502 K01593 K00669 K00543

[Organisms with the complete set]
  461 genomes: Animals 452, Other 9
  Including Homo sapiens (human), Mus musculus (house mouse)

[Pathways]
  Tryptophan metabolism (map00380)
  Metabolic pathways (map01100)
